Compound: Lipoteichoic acid
KEGG compound C06042
Also called: (sn-Gro-1-P)25->6Glc-alpha1->2Glc-alpha1->3acyl2Gro

[Properties]
Formula: C92H201O140P25R2

[Reactions]
Glycerophosphoglycoglycerolipid <=> Lipoteichoic acid (R10864)

[Pathways]
Glycerolipid metabolism (map00561)
Metabolic pathways (map01100)

[Comment]
Generic compound in reaction hierarchy
The hydroxy groups of Gro-1-P subunits may be D-alanylated or glycosylated.

[Cross-references]
PubChem: 8313
